Ranbp10 (MGI:MGI:1921584)
GO-CAM causal activity model. Organism: Mus musculus.

Annotated activities:
- Ranbp10 has beta-tubulin binding [direct assay: PMID 18347012]
- Ranbp10 has guanyl-nucleotide exchange factor activity [direct assay: PMID 18347012]
- Ranbp10 acts causally upstream of or within microtubule cytoskeleton organization [mutant phenotype: PMID 18347012]
- Ranbp10 has small GTPase binding; input Ran [physical interaction: PMID 18347012]
Other statements:
- Ranbp10 (located in cytoplasm (part of megakaryocyte)) [direct assay: PMID 18347012]
- Ranbp10 (located in microtubule cytoskeleton (part of megakaryocyte)) [direct assay: PMID 18347012]